Regulated entity: KIT
Type: protein
Organism: Homo sapiens
Identifier: P10721
Protein name: Mast/stem cell growth factor receptor Kit

Curated causal relations that act on it:
1. KITLG (Kit ligand) up-regulates KIT by binding.
  Evidence (PMID 1698556; Homo sapiens): We have also provided biological and physical evidence that scf is a ligand for the c-kit receptor.
2. KITLG (Kit ligand) up-regulates the activity of KIT by binding.
  Evidence (PMID 17259966; Homo sapiens): The most relevant and still unique mast-cell growth factor is SCF, which is the ligand of KIT, a receptor with tyrosine-kinase activity that is expressed on the surface of all human and murine mast cells
3. STAP1 (Signal-transducing adaptor protein 1) up-regulates the activity of KIT by binding.
  Evidence (PMID 10679268; Homo sapiens, HEK-293 cell): STAP-1 was tyrosine-phosphorylated by activated c-kit. An in vitro binding assay suggested that the STAP-1 SH2 domain interacted with several tyrosine-phosphorylated proteins including c-kit and STAT5. These suggest that STAP-1 functions as an adaptor molecule downstream of c-kit in hematopoietic stem cells.
4. CHEK2 (Serine/threonine-protein kinase Chk2) up-regulates KIT by phosphorylation.
  Evidence (PMID 22558186; Homo sapiens): In this report, we characterize the binding of sh2(chk) to specific phosphotyrosine sites on the c-kit protein sequence. the sh2(chk) binding to the two sites is direct and not through phosphorylated intermediates such as fyn or shc. this indicates that chk binds to the same site on c-kit to which fyn binds, possibly bringing the two into proximity on associated c-kit subunits and leading to the down-regulation of fyn by chk.
5. KIT (Mast/stem cell growth factor receptor Kit) up-regulates KIT by phosphorylation at Tyr703 (DHAEAALyKNLLHSK), Tyr936 (SESTNHIySNLANCS).
  Evidence (PMID 10377264; Homo sapiens): Identification of tyr-703 and tyr-936 as autophosphorylation sites in c-kit/scfr
6. KIT (Mast/stem cell growth factor receptor Kit) up-regulates the activity of KIT by phosphorylation at Tyr570 (INGNNYVyIDPTQLP), Tyr823 (DIKNDSNyVVKGNAR), Tyr568 (EEINGNNyVYIDPTQ).
  Evidence (PMID 12824176; Homo sapiens): Upon binding its ligand, stem cell factor (scf), c-kit forms an active dimer that autophosphorylates itself and activates a signaling cascade that induces cell growth./ Tyr-568 and tyr-570 are significantly phosphorylated
  Evidence (PMID 12824176; Homo sapiens): Upon binding its ligand, stem cell factor (scf), c-kit forms an active dimer that autophosphorylates itself and activates a signaling cascade that induces cell growth. / tyr-823 is the last tyrosine residue to be autophosphorylated
7. SRC (Proto-oncogene tyrosine-protein kinase Src) up-regulates the activity of KIT by phosphorylation at Tyr900 (EHAPAEMyDIMKTCW).
  Evidence (PMID 12878163; Homo sapiens): C-src phosphorylates tyr900 in the second part of the kinase domain of c-kit.
8. AML1-ETO (fusion protein) increases the expression of KIT by transcriptional regulation (indirect).
  Evidence (PMID 29236325; Homo sapiens): We report here that AML1/ETO transactivates c-KIT expression through directly binding to and mediating the long-range interaction between the promoter and intronic enhancer regions of c-KIT.
9. FUBP1 (Far upstream element-binding protein 1) increases the expression of KIT by transcriptional regulation (indirect).
  Evidence (PMID 30500954; Homo sapiens): Notably, upregulation of c-KIT expression by FUBP1 and RUNX1 promotes cell proliferation and renders cells more resistant to the c-KIT inhibitor imatinib mesylate, a common therapeutic drug.
10. RUNX1 (Runt-related transcription factor 1) increases the expression of KIT by transcriptional regulation (indirect).
  Evidence (PMID 30500954; Homo sapiens): Notably, upregulation of c-KIT expression by FUBP1 and RUNX1 promotes cell proliferation and renders cells more resistant to the c-KIT inhibitor imatinib mesylate, a common therapeutic drug.
11. SOHLH1 (Spermatogenesis- and oogenesis-specific basic helix-loop-helix-containing protein 1) increases the expression of KIT by transcriptional regulation.
  Evidence (PMID 22328502; HEK-293T cell): Our results suggest that SOHLH1 and SOHLH2 directly stimulate Kit transcription in postnatal spermatogonia, thus activating the signaling involved in spermatogonia differentiation and spermatogenetic progression.
12. SOHLH2 (Spermatogenesis- and oogenesis-specific basic helix-loop-helix-containing protein 2) increases the expression of KIT by transcriptional regulation.
  Evidence (PMID 22328502; Homo sapiens, HEK-293T cell): Our results suggest that SOHLH1 and SOHLH2 directly stimulate Kit transcription in postnatal spermatogonia, thus activating the signaling involved in spermatogonia differentiation and spermatogenetic progression.
13. GRB2 (Growth factor receptor-bound protein 2) down-regulates KIT (indirect).
  Evidence (PMID 17904548; Homo sapiens, leukemia cell): Grb2 mediates c-kit degradation through recruitment of cbl to c-kit, leading to ubiquitination of c-kit followed by internalization and degradation
14. PTPN6 (Tyrosine-protein phosphatase non-receptor type 6) down-regulates KIT by binding.
  Evidence (PMID 9528781; Homo sapiens): Shp-1 binds and negatively modulates the c-kit receptor by interaction with tyrosine 569 in the c-kit juxtamembrane domain.
15. 3-(4-quinolinylmethylamino)-N-[4-(trifluoromethoxy)phenyl]-2-thiophenecarboxamide (chemical) down-regulates KIT by chemical inhibition.
  Evidence (Other; Homo sapiens; Selleck)
16. 4-amino-5-fluoro-3-[5-(4-methyl-1-piperazinyl)-1,3-dihydrobenzimidazol-2-ylidene]-2-quinolinone (chemical) down-regulates KIT by chemical inhibition.
  Evidence (Other; Homo sapiens; Selleck)
17. Ast-487 (chemical) down-regulates the activity of KIT by chemical inhibition.
  Evidence (PMID 22037378; in vitro): Our data set represents the most detailed comprehensive assessment of the reactivity of known and clinical kinase inhibitors across the kinome published to date.   The data also show that for at least 15 of the 27 kinases that are the primary, intended targets for the compounds tested and that are represented in the assay panel, selective inhibitors, as assessed by both absolute selectivity across the kinome and selectivity relative to the primary target, are among the 72 tested here.
18. N-(1,3-benzodioxol-5-ylmethyl)-4-(4-benzofuro[3,2-d]pyrimidinyl)-1-piperazinecarbothioamide (chemical) down-regulates KIT by chemical inhibition.
  Evidence (Other; Homo sapiens; Selleck)
19. Telatinib (chemical) down-regulates KIT by chemical inhibition.
  Evidence (Other; Homo sapiens; Selleck)
20. axitinib (chemical) down-regulates the activity of KIT by chemical inhibition.
  Evidence (PMID 22037378; in vitro): Our data set represents the most detailed comprehensive assessment of the reactivity of known and clinical kinase inhibitors across the kinome published to date.   The data also show that for at least 15 of the 27 kinases that are the primary, intended targets for the compounds tested and that are represented in the assay panel, selective inhibitors, as assessed by both absolute selectivity across the kinome and selectivity relative to the primary target, are among the 72 tested here.
21. axitinib (chemical) down-regulates KIT by chemical inhibition.
  Evidence (PMID 21297102; Homo sapiens, breast cancer cell): The inhibitory effect of four tkis (axitinib, imatinib, masitinib, and vatalanib) for proliferation and phosphorylation of c-kit receptor as well as the expression and function of abcb1 were investigated in three cmct cell lines (hrmc, vimc1, and cmmc1).
22. cabozantinib (chemical) down-regulates the activity of KIT by chemical inhibition.
  Evidence (PMID 26536165; Homo sapiens, medullary thyroid carcinoma cell): Cabozantinib (XL184) is a small-molecule kinase inhibitor with potent activity toward MET and VEGF receptor 2 (VEGFR2), as well as a number of other receptor tyrosine kinases that have also been implicated in tumor pathobiology, including RET, KIT, AXL, and FLT3.
23. dovitinib; bis(lactic acid) (chemical) down-regulates KIT by chemical inhibition.
  Evidence (Other; Homo sapiens; Selleck)
24. imatinib (chemical) down-regulates KIT by chemical inhibition.
  Evidence (Other; Homo sapiens; Selleck)
25. imatinib (chemical) down-regulates the activity of KIT by chemical inhibition.
  Evidence (PMID 22037378; in vitro): Our data set represents the most detailed comprehensive assessment of the reactivity of known and clinical kinase inhibitors across the kinome published to date.   The data also show that for at least 15 of the 27 kinases that are the primary, intended targets for the compounds tested and that are represented in the assay panel, selective inhibitors, as assessed by both absolute selectivity across the kinome and selectivity relative to the primary target, are among the 72 tested here.
26. imatinib methanesulfonate (chemical) down-regulates KIT by chemical inhibition.
  Evidence (Other; Homo sapiens; Selleck)
27. lapatinib (chemical) down-regulates the activity of KIT by chemical inhibition.
  Evidence (PMID 21443688; Homo sapiens, HUVEC cell): YN968D1 potently suppressed the kinase activities of VEGFR-2, c-kit and c-src, and inhibited cellular phosphorylation of VEGFR-2, c-kit and PDGFRβ.
28. masitinib (chemical) down-regulates KIT by chemical inhibition.
  Evidence (Other; Homo sapiens; Selleck)
29. masitinib (chemical) down-regulates the activity of KIT by chemical inhibition.
  Evidence (PMID 22037378; in vitro): Our data set represents the most detailed comprehensive assessment of the reactivity of known and clinical kinase inhibitors across the kinome published to date.   The data also show that for at least 15 of the 27 kinases that are the primary, intended targets for the compounds tested and that are represented in the assay panel, selective inhibitors, as assessed by both absolute selectivity across the kinome and selectivity relative to the primary target, are among the 72 tested here.
30. midostaurin (chemical) down-regulates the activity of KIT by chemical inhibition.
  Evidence (PMID 22037378; in vitro): Our data set represents the most detailed comprehensive assessment of the reactivity of known and clinical kinase inhibitors across the kinome published to date.   The data also show that for at least 15 of the 27 kinases that are the primary, intended targets for the compounds tested and that are represented in the assay panel, selective inhibitors, as assessed by both absolute selectivity across the kinome and selectivity relative to the primary target, are among the 72 tested here.
31. motesanib (chemical) down-regulates KIT by chemical inhibition.
  Evidence (Other; Homo sapiens; Selleck)
32. nilotinib (chemical) down-regulates the activity of KIT by chemical inhibition.
  Evidence (PMID 22037378; in vitro): Our data set represents the most detailed comprehensive assessment of the reactivity of known and clinical kinase inhibitors across the kinome published to date.   The data also show that for at least 15 of the 27 kinases that are the primary, intended targets for the compounds tested and that are represented in the assay panel, selective inhibitors, as assessed by both absolute selectivity across the kinome and selectivity relative to the primary target, are among the 72 tested here.
33. pazopanib (chemical) down-regulates the activity of KIT by chemical inhibition.
  Evidence (PMID 18620382; Homo sapiens, HUVEC cell): Pyrimidine 13 showed good potency against all the human VEGFR receptors with an IC50 of 10, 30, and 47 nM for VEGFR-1, -2, and -3, respectively. Significant activity was also seen against the closely related tyrosine receptor kinases PDGFRβ, c-Kit, FGF-R1, and c-fms with IC50's of 84, 74, 140, and 146 nM, respectively.
34. pazopanib hydrochloride (chemical) down-regulates KIT by chemical inhibition.
  Evidence (Other; Homo sapiens; Selleck)
35. ponatinib (chemical) down-regulates the activity of KIT by chemical inhibition.
  Evidence (PMID 23539538; Homo sapiens, HMC-1 cell): Ponatinib was found to inhibit the kinase activity of KIT G560V and KIT D816V in the human mast cell leukemia cell line HMC-1. In addition, ponatinib was found to block Lyn- and STAT5 activity in neoplastic mast cells
36. quizartinib (chemical) down-regulates the activity of KIT by chemical inhibition.
  Evidence (PMID 22037378; in vitro): Our data set represents the most detailed comprehensive assessment of the reactivity of known and clinical kinase inhibitors across the kinome published to date.   The data also show that for at least 15 of the 27 kinases that are the primary, intended targets for the compounds tested and that are represented in the assay panel, selective inhibitors, as assessed by both absolute selectivity across the kinome and selectivity relative to the primary target, are among the 72 tested here.
37. regorafenib (chemical) down-regulates KIT by chemical inhibition.
  Evidence (Other; Homo sapiens; Selleck)
38. sorafenib tosylate (chemical) down-regulates the activity of KIT by chemical inhibition.
  Evidence (PMID 16757355; in vitro): Further characterization of sorafenib revealed that this molecule was a multikinase inhibitor that targeted the vascular endothelial growth factor receptor family (VEGFR-2 and VEGFR-3) and platelet-derived growth factor receptor family (PDGFR-beta and Kit), which play key roles in tumor progression and angiogenesis. The in vitro and cellular profile of sorafenib is summarized in Table I.
39. sunitinib (chemical) down-regulates KIT by chemical inhibition.
  Evidence (PMID 21993628; Homo sapiens): The action of kit kinase inhibitors, especially imatinib, sunitinib, dasatinib and pkc412, on different primary and secondary mutants is discussed.
40. sunitinib (chemical) down-regulates the activity of KIT by chemical inhibition.
  Evidence (PMID 22037378; in vitro): Our data set represents the most detailed comprehensive assessment of the reactivity of known and clinical kinase inhibitors across the kinome published to date.   The data also show that for at least 15 of the 27 kinases that are the primary, intended targets for the compounds tested and that are represented in the assay panel, selective inhibitors, as assessed by both absolute selectivity across the kinome and selectivity relative to the primary target, are among the 72 tested here.
  Evidence (PMID 20570526; Homo sapiens): Sunitinib [inhibits KDR, PDGFR2, PDGFRβ, c-KIT and FLT3; approved for the treatment of renal cell carcinoma and imatinib-resistant gastrointestinal stromal tumors],
41. tandutinib (chemical) down-regulates the activity of KIT by chemical inhibition.
  Evidence (PMID 22037378; in vitro): Our data set represents the most detailed comprehensive assessment of the reactivity of known and clinical kinase inhibitors across the kinome published to date.   The data also show that for at least 15 of the 27 kinases that are the primary, intended targets for the compounds tested and that are represented in the assay panel, selective inhibitors, as assessed by both absolute selectivity across the kinome and selectivity relative to the primary target, are among the 72 tested here.
42. tandutinib (chemical) down-regulates KIT by chemical inhibition.
  Evidence (Other; Homo sapiens; Selleck)
43. vatalanib (chemical) down-regulates KIT by chemical inhibition.
  Evidence (Other; Homo sapiens; Selleck)
44. PTPRG (Receptor-type tyrosine-protein phosphatase gamma) down-regulates the activity of KIT by dephosphorylation at Tyr703 (DHAEAALyKNLLHSK), Tyr730 (DMKPGVSyVVPTKAD).
  Evidence (PMID 25624455; in vitro): PTPRG activation by the P1-WD peptide affected the tyrosine phosphorylation of several signaling molecules. Data analysis identified 31 molecules whose phosphorylation was modified in a statistically significant manner (Table I). inhibition of ABL1, BMX, BTK, DAB1, ITGB1, JAK2, KDR, KIT, LIMK1, MET, PDGFRB, SHC1, and VCL correlates with tyrosine dephosphorylation. In contrast, SRC inhibition correlates with hyperphosphorylation of the inhibitory Tyr530 residue and with dephosphorylation of the activatory Tyr419. Moreover, CDK2 and CTTN inhibition correlates with a hyperphosphorylation of the inhibitory Tyr15 and Tyr470, respectively. In contrast, a subgroup of 13 proteins, including BLNK, DOK2, ERBB2, GRIN2B, INSR, PDGFRA, PRKCD, PXN, STAT1, STAT2, STAT3, STAT5A, and ZAP70, appears to be activated by PTPRG activity.
45. PRKCA (Protein kinase C alpha type) down-regulates the activity of KIT by phosphorylation at Ser746 (RRSVRIGsYIERDVT), Ser741 (TKADKRRsVRIGSYI), Ser821 (ARDIKNDsNYVVKGN), Ser959 (DHSVRINsVGSTASS).
  Evidence (PMID 7539802; Sus scrofa): We present here the identification of the major phosphorylation sites for PKC in Kit/SCFR. Two serine residues in the kinase insert, Ser-741 and Ser-746, are PKC-dependent phosphorylation sites in vivo and account for all phosphorylation by PKC in vitro.   Two additional serine residues, Ser-821 close to the major tyrosine autophosphorylation site in the kinase domain and Ser-959 in the carboxyl terminus are SCF-stimulated PKC-dependent phosphorylation sites.   Furthermore, the kinase activity of Kit/SCFR(S741A/S746A) toward an exogenous substrate was increased, which was reflected as a decreased Km and an increased Vmax, in accordance with the negative regulatory role of PKC on Kit/SCFR signaling.
46. PRKCA (Protein kinase C alpha type) down-regulates KIT by phosphorylation at Ser741 (TKADKRRsVRIGSYI), Ser746 (RRSVRIGsYIERDVT).
  Evidence (PMID 7539802; Homo sapiens): Phosphorylation of kit/scfr by pkc-_ in vitro: identification of ser-741 and ser-746 as the major phosphorylation sites for pkc / pkc, which acts in an scf-stimulated feedback loop, that negatively controls kit/scfr kinase activity
47. DAB2IP (Disabled homolog 2-interacting protein) represses the expression of KIT by transcriptional regulation (indirect).
  Evidence (PMID 27858941; Homo sapiens): DAB2IP suppresses transcription of stem cell factor receptor CD117, by interacting with GATA-1 on a silencer element on its gene
48. GATA1 (Erythroid transcription factor) represses the expression of KIT by transcriptional regulation (indirect).
  Evidence (PMID 27858941; Homo sapiens): DAB2IP suppresses transcription of stem cell factor receptor CD117, by interacting with GATA-1 on a silencer element on its gene
49. CBL (E3 ubiquitin-protein ligase CBL) down-regulates the activity of KIT by ubiquitination.
  Evidence (PMID 15315962; Homo sapiens): KIT binds to and induces the phosphorylation of Cbl proteins, which in turn act as E3 ligases, mediating the ubiquitination and degradation of KIT and themselves. Tyrosine kinase binding and RING finger domains of Cbl are essential for Cbl-mediated ubiquitination and degradation of KIT.
50. CBLB (E3 ubiquitin-protein ligase CBL-B) down-regulates the activity of KIT by ubiquitination.
  Evidence (PMID 15315962; Homo sapiens): KIT binds to and induces the phosphorylation of Cbl proteins, which in turn act as E3 ligases, mediating the ubiquitination and degradation of KIT and themselves. Tyrosine kinase binding and RING finger domains of Cbl are essential for Cbl-mediated ubiquitination and degradation of KIT.
51. SLA (Src-like-adapter) destabilizes KIT by ubiquitination.
  Evidence (PMID 24284075; Chlorocebus aethiops, COS-1 cell): In this report, we show that SLAP associates with both wild-type and oncogenic c-Kit (c-Kit-D816V). The association involves the SLAP SH2 domain and receptor phosphotyrosine residues different from those mediating Src interaction. Association of SLAP triggers c-Kit ubiquitylation which, in turn, is followed by receptor degradation
52. SOCS6 (Suppressor of cytokine signaling 6) down-regulates KIT by ubiquitination.
  Evidence (PMID 21030588; Homo sapiens): Suppressor of cytokine signaling 6 (socs6) is a member of the socs family of e3 ubiquitin ligases that can interact with c-kit and suppress c-kit-dependent pathways. / we demonstrate that socs6 has ubiquitin ligase activity toward c-kit and regulates c-kit protein turnover in cells